Brimonidine Tartrate
Mus musculus, Comparative Toxicogenomics Database, MeSH D000068438

Interactions in context:
- Brimonidine Tartrate binds to and results in increased activity of ADRA2A protein (PMID 12598592)
- Brimonidine Tartrate inhibits the reaction [CFTR protein affects the transport of Chlorides] (PMID 12598592)

Effects on cell and tissue processes:
- Brimonidine Tartrate inhibits the reaction [SOD1 protein results in increased cell death], in Retinal Ganglion Cells (PMID 11095611)
- Brimonidine Tartrate inhibits the reaction [SOD1 protein results in increased response to oxidative stress], in Retinal Ganglion Cells (PMID 11095611)
